Organism: Pseudomonas aeruginosa PAO1
Source: PAMDB

Proteins
probable AMP-binding enzyme (PA4198); probable medium-chain acyl-CoA ligase probable acyl-CoA synthetase (PA3924); long-chain-fatty-acid--CoA ligase acyl coenzyme A synthetase (fadD2, PA3300); Long-chain-fatty-acid--CoA ligase (fadD, PA3299); putative very-long chain acyl-CoA synthetase putative short chain dehydrogenase involved in catabolism of citronellol (atuH, PA2893)

Metabolites
ATP; coenzyme+A; diphosphate; AMP

Pathway: fatty acid activation (PWY-5143)